(Fruf)1 (Gal)2 (Glc)1
KEGG glycan G01504

[Properties]
* Mass: 666.6
* Composition: (Fruf)1 (Gal)2 (Glc)1

[Comment]
* Same as: C08242
